Atosiban Predicted Metabolism Pathway (SMP0174873, PW176556)

Organism: Homo sapiens
Category: Metabolic

Summary:
Metabolites of Atosiban are predicted with biotransformer.

Proteins:
Cytochrome P450 3A4 (CYP3A4, P08684); Cytochrome P450 1A2 (CYP1A2, P05177)

Compounds and other labels in the diagram:
Liver

References:
PMID 35536252, PMID 11181494, PMID 3460094, PMID 3267210, PMID 2575218, PMID 3755823, PMID 3462722